Sfswap (MGI:MGI:101760)
Organism: Mus musculus
Type: Gene Ontology causal activity model

Annotated activities:
- Sfswap acts causally upstream of or within mRNA 5'-splice site recognition [PMID 8940107]
- Sfswap acts causally upstream of or within alternative mRNA splicing, via spliceosome [PMID 8940107]